# ypuB to ypuC/1 operon

Organism: Bacillus subtilis 168
Source: SubtiWiki

Genes in order:
1. ypuB (BSU_23340): unknown
2. ypuC/1 (BSU_23329): unknown

Sigma factor: sigB
